Alternate Carbon source in Escherichia coli O127:H6 str. E2348/69
Subsystem of iE2348C_1286, a genome-scale metabolic model of Escherichia coli O127:H6 str. E2348/69. It holds 4 reactions and 6 genes.

- N Acetyl D galactosamine 6 phosphate + H2O -> D Galactosamine 6 phosphate + Ammonium in the cytosol. D Galactosamine 6 phosphate isomerase, encoded by E2348C_RS18390.
- D Galactosamine 6 phosphate + H2O -> Ammonium + D-Tagatose 6-phosphate in the cytosol. N Acetyl D Galactosamine 6 phosphate isomerase (EC 5.3.1.-), encoded by E2348C_RS18390.
- H2O + Raffinose -> D-Fructose + Melibiose in the periplasm. Raffinose hydrolase (EC 3.2.1.26), encoded by E2348C_RS13695.
- D Galactosamine [periplasm] + Phosphoenolpyruvate [cytosol] -> D Galactosamine 6 phosphate [cytosol] + Pyruvate [cytosol]. D Galactosamine transport via PEPPyr  periplasm, encoded by E2348C_RS18355 and E2348C_RS18375 and E2348C_RS18380 and E2348C_RS18385.